# Clobetasone (INN)
KEGG drug D07717

[Properties]
Formula: C22H26ClFO4
Exact mass: 408.1504
Mol weight: 408.89

[Efficacy]
Anti-inflammatory, Glucocorticoid receptor agonist

[Targets]
NR3C1 (GR)

[Pathways of the targets]
Neuroactive ligand-receptor interaction (hsa04080)

[Interactions]
Drug interaction

[Class]
Anti-inflammatory
DG01955  Corticosteroid
DG02068  Glucocorticoid

[Classification]
Anatomical Therapeutic Chemical (ATC) classification > D DERMATOLOGICALS > D07 CORTICOSTEROIDS, DERMATOLOGICAL PREPARATIONS > D07A CORTICOSTEROIDS, PLAIN > D07AB Corticosteroids, moderately potent (group II) > D07AB01 Clobetasone
Anatomical Therapeutic Chemical (ATC) classification > S SENSORY ORGANS > S01 OPHTHALMOLOGICALS > S01B ANTIINFLAMMATORY AGENTS > S01BA Corticosteroids, plain > S01BA09 Clobetasone
Drug groups > Anti-inflammatory > DG01955  Corticosteroid > DG02068  Glucocorticoid > DG00411  Clobetasone
Target-based classification of drugs > Nuclear receptors > Estrogen like receptors > 3-Ketosteroid receptor > NR3C1 (GR)

[Comment]
ATC code: D07AB01 S01BA09
Chemical structure group: DG00411
Product (DG00411): D01273<JP>

[Cross-references]
CAS: 54063-32-0
PubChem: 51092013
ChEBI: 177795
LigandBox: D07717
J-GLOBAL: J12.437K
